LCE4A
Organism: Homo sapiens
Identifier: Q5TA78
Protein name: Late cornified envelope protein 4A

Regulation collected from pathway and interaction resources:
- Binding partners, no direction known: ADAMTSL4 [HuRI, IntAct; PMID 25416956, 32296183]; GRN [HuRI, IntAct; PMID 32296183]; HOXA1 [HuRI, IntAct; PMID 25416956, 32296183]; KRTAP10-7 [HuRI, IntAct; PMID 25416956, 32296183]; KRTAP10-8 [HuRI, IntAct; PMID 25416956, 32296183]; KRTAP10-9 [HuRI, IntAct; PMID 25416956, 32296183]; KRTAP3-2 [HuRI, IntAct; PMID 25416956, 32296183]; KRTAP4-12 [HuRI, IntAct; PMID 25416956, 32296183]; KRTAP4-2 [HuRI, IntAct; PMID 25416956, 32296183]; KRTAP5-9 [HuRI, IntAct; PMID 25416956, 32296183]; KRTAP9-2 [HuRI, IntAct; PMID 25416956, 32296183]; MDFI [HuRI, IntAct; PMID 25416956, 32296183]; RGS20 [HuRI, IntAct; PMID 25416956, 32296183]; SMCP [HuRI, IntAct; PMID 25416956, 32296183]

Intercellular roles and location: intracellular